Organism: Xylella fastidiosa (strain M12)

Sub-pathway: 7,8-dihydroneopterin triphosphate from GTP
Step 1 of 1: GTP cyclohydrolase 1, gene folE (Xfasm12_0990), UniProt B0U794, EC 3.5.4.16
  GTP + H2O = 7,8-dihydroneopterin 3'-triphosphate + formate + H(+) [RHEA:17473]
  Evidence for the pathway: by sequence model
Step 1 of 1: GTP cyclohydrolase FolE2, gene folE2 (Xfasm12_0929), UniProt B0U741, EC 3.5.4.16
  GTP + H2O = 7,8-dihydroneopterin 3'-triphosphate + formate + H(+) [RHEA:17473]
  Function: Converts GTP to 7,8-dihydroneopterin triphosphate.
  Evidence for the pathway: by sequence model

Pathway: 7,8-dihydroneopterin triphosphate biosynthesis (cofactor biosynthesis) in Xylella fastidiosa (strain M12).
